Drug: Tinoridine (INN)
KEGG drug D08602

Properties
  Formula: C17H20N2O2S
  Exact mass: 316.1245
  Mol weight: 316.42

Efficacy
  Analgesic, Anti-inflammatory

Cross-references
  CAS: 24237-54-5
  PubChem: 96025286
  LigandBox: D08602
  J-GLOBAL: J16.395C
